Ketone Bodies
Homo sapiens, Comparative Toxicogenomics Database, MeSH D007657

Effects on cell and tissue processes:
- [4'-methoxy-1-naphthylfenoterol affects ketone body metabolic process] which results in increased abundance of Ketone Bodies, in Pancreas, Cell Line, Tumor, Plasma (PMID 28741686)
- [4'-methoxy-1-naphthylfenoterol affects ketone body metabolic process] which results in increased abundance of Ketone Bodies, in Pancreas, Cell Line, Tumor (PMID 28741686)
